Carbon
Homo sapiens, Comparative Toxicogenomics Database, MeSH D002244

Carbon results in increased expression of mRNA:
- MIR10B, MIR1243, MIR142, MIR146A, MIR1537, MIR154, MIR155, MIR195, MIR200A, MIR206, MIR208B, MIR21, MIR2114, MIR302F, MIR320A, MIR340, MIR361, MIR501, MIR518F, MIR520A, MIR642A, MIR647, MIR652, MIR708, MIR937, MIR96, MIRLET7B (PMID 26068961)
- COL3A1, MMP12, MMP9, TGFB1 (PMID 26880698)

Carbon results in decreased expression of mRNA:
- MIR192, MIR210, MIR328, MIR423, MIR484, MIR532 (PMID 26068961)

Carbon affects the expression of mRNA:
- MIR10A, MIR125A, MIR600 (PMID 26068961)

Carbon affects the expression of protein:
- CD40LG (PMID 20822968)

Carbon affects the localization of protein:
- RELA (PMID 26880698)

Carbon results in increased expression of protein:
- VWF (PMID 20822968)

Interactions in context:
- [Air Pollutants results in increased abundance of [Particulate Matter co-treated with Carbon co-treated with Sulfur Dioxide co-treated with Nitrogen Oxides co-treated with Carbon Monoxide]] which results in increased expression of CASP3 mRNA (PMID 31268311)
- [Air Pollutants results in increased abundance of [Particulate Matter co-treated with Carbon co-treated with Sulfur Dioxide co-treated with Nitrogen Oxides co-treated with Carbon Monoxide]] which results in increased expression of CASP8 mRNA (PMID 31268311)
- [Air Pollutants results in increased abundance of Carbon] which results in increased expression of CASP9 mRNA (PMID 31268311)
- [Air Pollutants results in increased abundance of [Particulate Matter co-treated with Carbon co-treated with Sulfur Dioxide co-treated with Nitrogen Oxides co-treated with Carbon Monoxide]] which results in increased expression of CASP9 mRNA (PMID 31268311)
- [Air Pollutants results in increased abundance of [Particulate Matter co-treated with Carbon co-treated with Sulfur Dioxide co-treated with Nitrogen Oxides]] which results in increased expression of CASP9 mRNA (PMID 31268311)
- CAT gene SNP affects the susceptibility to Carbon (PMID 21138591)
- [Carbon co-treated with lipopolysaccharide, E coli O55-B5] results in increased expression of COL3A1 mRNA (PMID 26880698)
- [Air Pollutants results in increased abundance of [Particulate Matter co-treated with Carbon co-treated with Sulfur Dioxide co-treated with Nitrogen Oxides]] which results in increased expression of DDIT3 mRNA (PMID 31268311)
- GC gene SNP affects the susceptibility to Carbon (PMID 21138591)
- GSTM1 gene SNP affects the susceptibility to Carbon (PMID 21138591)
- [Air Pollutants results in increased abundance of Carbon] which results in increased expression of HSPA5 mRNA (PMID 31268311)
- [Air Pollutants results in increased abundance of [Particulate Matter co-treated with Carbon co-treated with Sulfur Dioxide co-treated with Nitrogen Oxides]] which results in increased expression of HSPA5 mRNA (PMID 31268311)
- [Air Pollutants results in increased abundance of [Carbon co-treated with Particulate Matter]] which results in increased expression of IKBKB mRNA (PMID 31268311)
- [Air Pollutants results in increased abundance of Carbon] which results in increased expression of IKBKB mRNA (PMID 31268311)
- [Air Pollutants results in increased abundance of [Particulate Matter co-treated with Carbon co-treated with Sulfur Dioxide co-treated with Nitrogen Oxides]] which results in increased expression of IKBKB mRNA (PMID 31268311)
- [[Vehicle Emissions results in increased abundance of Air Pollutants] which results in increased abundance of Carbon] which results in increased expression of IL1B protein (PMID 26276052)
- [Air Pollutants results in increased abundance of [Carbon co-treated with Particulate Matter]] which results in increased secretion of IL6 protein (PMID 31268311)
- [Air Pollutants results in increased abundance of [Particulate Matter co-treated with Carbon co-treated with Sulfur Dioxide co-treated with Nitrogen Oxides co-treated with Carbon Monoxide]] which results in increased secretion of IL6 protein (PMID 31268311)
- [Air Pollutants results in increased abundance of [Particulate Matter co-treated with Carbon co-treated with Sulfur Dioxide co-treated with Nitrogen Oxides]] which results in increased secretion of IL6 protein (PMID 31268311)
- [Air Pollutants results in increased abundance of [Carbon co-treated with Particulate Matter]] which results in increased expression of MIR107 mRNA (PMID 31268311)
- [Air Pollutants results in increased abundance of [Particulate Matter co-treated with Carbon co-treated with Sulfur Dioxide co-treated with Nitrogen Oxides co-treated with Carbon Monoxide]] which results in increased expression of MIR1224 mRNA (PMID 31268311)
- [Air Pollutants results in increased abundance of [Carbon co-treated with Particulate Matter]] which results in increased expression of MIR125A mRNA (PMID 31268311)
- [Air Pollutants results in increased abundance of [Particulate Matter co-treated with Carbon co-treated with Sulfur Dioxide co-treated with Nitrogen Oxides]] which results in increased expression of MIR125A mRNA (PMID 31268311)
- [Air Pollutants results in increased abundance of [Particulate Matter co-treated with Carbon co-treated with Sulfur Dioxide co-treated with Nitrogen Oxides]] which results in increased expression of MIR1468 mRNA (PMID 31268311)
- [Air Pollutants results in increased abundance of [Carbon co-treated with Particulate Matter]] which results in increased expression of MIR146B mRNA (PMID 31268311)
- [Air Pollutants results in increased abundance of [Particulate Matter co-treated with Carbon co-treated with Sulfur Dioxide co-treated with Nitrogen Oxides]] which results in increased expression of MIR146B mRNA (PMID 31268311)
- [Air Pollutants results in increased abundance of [Particulate Matter co-treated with Carbon co-treated with Sulfur Dioxide co-treated with Nitrogen Oxides]] which results in increased expression of MIR155 mRNA (PMID 31268311)
- [Air Pollutants results in increased abundance of [Particulate Matter co-treated with Carbon co-treated with Sulfur Dioxide co-treated with Nitrogen Oxides co-treated with Carbon Monoxide]] which results in increased expression of MIR186 mRNA (PMID 31268311)
- [Air Pollutants results in increased abundance of [Particulate Matter co-treated with Carbon co-treated with Sulfur Dioxide co-treated with Nitrogen Oxides co-treated with Carbon Monoxide]] which results in increased expression of MIR197 mRNA (PMID 31268311)
- [Air Pollutants results in increased abundance of [Carbon co-treated with Particulate Matter]] which results in increased expression of MIR21 mRNA (PMID 31268311)
- [Air Pollutants results in increased abundance of Carbon] which results in increased expression of MIR21 mRNA (PMID 31268311)
- [Air Pollutants results in increased abundance of [Particulate Matter co-treated with Carbon co-treated with Sulfur Dioxide co-treated with Nitrogen Oxides co-treated with Carbon Monoxide]] which results in increased expression of MIR21 mRNA (PMID 31268311)
- [Air Pollutants results in increased abundance of [Particulate Matter co-treated with Carbon co-treated with Sulfur Dioxide co-treated with Nitrogen Oxides]] which results in increased expression of MIR21 mRNA (PMID 31268311)
- [Air Pollutants results in increased abundance of [Particulate Matter co-treated with Carbon co-treated with Sulfur Dioxide co-treated with Nitrogen Oxides]] which results in increased expression of MIR210 mRNA (PMID 31268311)
- [Air Pollutants results in increased abundance of [Particulate Matter co-treated with Carbon co-treated with Sulfur Dioxide co-treated with Nitrogen Oxides]] which results in increased expression of MIR23C mRNA (PMID 31268311)
- [Air Pollutants results in increased abundance of [Particulate Matter co-treated with Carbon co-treated with Sulfur Dioxide co-treated with Nitrogen Oxides co-treated with Carbon Monoxide]] which results in increased expression of MIR2861 mRNA (PMID 31268311)
- [Air Pollutants results in increased abundance of [Carbon co-treated with Particulate Matter]] which results in increased expression of MIR30A mRNA (PMID 31268311)
- [Air Pollutants results in increased abundance of [Particulate Matter co-treated with Carbon co-treated with Sulfur Dioxide co-treated with Nitrogen Oxides]] which results in increased expression of MIR30A mRNA (PMID 31268311)
- [Air Pollutants results in increased abundance of [Particulate Matter co-treated with Carbon co-treated with Sulfur Dioxide co-treated with Nitrogen Oxides]] which results in increased expression of MIR320A mRNA (PMID 31268311)
- [Air Pollutants results in increased abundance of [Particulate Matter co-treated with Carbon co-treated with Sulfur Dioxide co-treated with Nitrogen Oxides co-treated with Carbon Monoxide]] which results in increased expression of MIR342 mRNA (PMID 31268311)
- [Air Pollutants results in increased abundance of [Particulate Matter co-treated with Carbon co-treated with Sulfur Dioxide co-treated with Nitrogen Oxides co-treated with Carbon Monoxide]] which results in increased expression of MIR3654 mRNA (PMID 31268311)
- [Air Pollutants results in increased abundance of [Particulate Matter co-treated with Carbon co-treated with Sulfur Dioxide co-treated with Nitrogen Oxides co-treated with Carbon Monoxide]] which results in increased expression of MIR374B mRNA (PMID 31268311)
- [Air Pollutants results in increased abundance of [Particulate Matter co-treated with Carbon co-treated with Sulfur Dioxide co-treated with Nitrogen Oxides]] which results in increased expression of MIR466 mRNA (PMID 31268311)
- [Air Pollutants results in increased abundance of [Particulate Matter co-treated with Carbon co-treated with Sulfur Dioxide co-treated with Nitrogen Oxides]] which results in increased expression of MIR483 mRNA (PMID 31268311)
- [Air Pollutants results in increased abundance of [Particulate Matter co-treated with Carbon co-treated with Sulfur Dioxide co-treated with Nitrogen Oxides]] which results in increased expression of MIR503 mRNA (PMID 31268311)
- [Air Pollutants results in increased abundance of [Particulate Matter co-treated with Carbon co-treated with Sulfur Dioxide co-treated with Nitrogen Oxides co-treated with Carbon Monoxide]] which results in increased expression of MIR615 mRNA (PMID 31268311)
- [Air Pollutants results in increased abundance of [Particulate Matter co-treated with Carbon co-treated with Sulfur Dioxide co-treated with Nitrogen Oxides co-treated with Carbon Monoxide]] which results in increased expression of MIR6722 mRNA (PMID 31268311)
- [Air Pollutants results in increased abundance of [Particulate Matter co-treated with Carbon co-treated with Sulfur Dioxide co-treated with Nitrogen Oxides co-treated with Carbon Monoxide]] which results in increased expression of MIR93 mRNA (PMID 31268311)
- [Air Pollutants results in increased abundance of [Carbon co-treated with Particulate Matter]] which results in increased expression of MIRLET7E mRNA (PMID 31268311)
- [Air Pollutants results in increased abundance of [Particulate Matter co-treated with Carbon co-treated with Sulfur Dioxide co-treated with Nitrogen Oxides co-treated with Carbon Monoxide]] which results in increased expression of MIRLET7E mRNA (PMID 31268311)
- [Air Pollutants results in increased abundance of [Particulate Matter co-treated with Carbon co-treated with Sulfur Dioxide co-treated with Nitrogen Oxides]] which results in increased expression of MIRLET7E mRNA (PMID 31268311)
- [Air Pollutants results in increased abundance of [Carbon co-treated with Particulate Matter]] which results in increased expression of MIRLET7I mRNA (PMID 31268311)
- [Air Pollutants results in increased abundance of [Particulate Matter co-treated with Carbon co-treated with Sulfur Dioxide co-treated with Nitrogen Oxides co-treated with Carbon Monoxide]] which results in increased expression of MIRLET7I mRNA (PMID 31268311)
- [Carbon co-treated with lipopolysaccharide, E coli O55-B5] results in increased expression of MMP12 mRNA (PMID 26880698)
- lipopolysaccharide, E coli O55-B5 promotes the reaction [Carbon results in increased expression of MMP12 mRNA] (PMID 26880698)
- Carbon promotes the reaction [lipopolysaccharide, E coli O55-B5 results in increased expression of MMP9 mRNA] (PMID 26880698)
- lipopolysaccharide, E coli O55-B5 promotes the reaction [Carbon results in increased expression of MMP9 mRNA] (PMID 26880698)
- [Nickel co-treated with Carbon] results in increased expression of MSRA protein (PMID 25979628)
- [Air Pollutants results in increased abundance of [Carbon co-treated with Particulate Matter]] which results in increased expression of MYD88 mRNA (PMID 31268311)
- [Air Pollutants results in increased abundance of Carbon] which results in increased expression of MYD88 mRNA (PMID 31268311)
- [Air Pollutants results in increased abundance of [Particulate Matter co-treated with Carbon co-treated with Sulfur Dioxide co-treated with Nitrogen Oxides]] which results in increased expression of MYD88 mRNA (PMID 31268311)
- [Air Pollutants results in increased abundance of [Carbon co-treated with Particulate Matter]] which results in increased expression of NFKBIA mRNA (PMID 31268311)
- [Particulate Matter results in increased abundance of Carbon] which results in decreased methylation of NOS2 promoter (PMID 26372312)
- [[Particulate Matter results in increased abundance of Carbon] which results in decreased methylation of NOS2 promoter] which results in increased abundance of Nitric Oxide (PMID 26372312)
- [Carbon co-treated with lipopolysaccharide, E coli O55-B5] affects the localization of RELA protein (PMID 26880698)
- [Air Pollutants results in increased abundance of Carbon] which results in decreased expression of SOX2 mRNA (PMID 31791492)
- [Carbon co-treated with lipopolysaccharide, E coli O55-B5] results in increased expression of TGFB1 mRNA (PMID 26880698)
- [Air Pollutants results in increased abundance of [Carbon co-treated with Particulate Matter]] which results in increased expression of TLR2 mRNA (PMID 31268311)
- [Air Pollutants results in increased abundance of [Particulate Matter co-treated with Carbon co-treated with Sulfur Dioxide co-treated with Nitrogen Oxides]] which results in increased expression of TLR2 mRNA (PMID 31268311)
- [Air Pollutants results in increased abundance of [Carbon co-treated with Particulate Matter]] which results in increased secretion of TNF protein (PMID 31268311)
- [Air Pollutants results in increased abundance of [Particulate Matter co-treated with Carbon co-treated with Sulfur Dioxide co-treated with Nitrogen Oxides co-treated with Carbon Monoxide]] which results in increased secretion of TNF protein (PMID 31268311)
- [Air Pollutants results in increased abundance of [Particulate Matter co-treated with Carbon co-treated with Sulfur Dioxide co-treated with Nitrogen Oxides]] which results in increased secretion of TNF protein (PMID 31268311)

Effects on cell and tissue processes:
- Carbon results in increased cell chemotaxis, in Lung, Cell Line, Tumor (PMID 26880698)
- lipopolysaccharide, E coli O55-B5 inhibits the reaction [Carbon results in increased cell chemotaxis], in Lung, Cell Line, Tumor (PMID 26880698)
- Carbon results in decreased embryonic placenta development, in Placenta (PMID 33603097)
- Carbon affects gene expression, in Blood (PMID 25564368)
- Carbon affects heart contraction, in Heart (PMID 20595912)
- Carbon results in increased inflammatory response, in Plasma (PMID 23717615)
- [Air Pollutants results in increased abundance of Carbon] which affects keratinocyte differentiation, in Embryonic Stem Cells (PMID 31791492)
- [[Air Pollutants results in increased abundance of Carbon] which affects keratinocyte differentiation] which results in decreased expression of CCL20 mRNA, in Embryonic Stem Cells (PMID 31791492)
- [[Air Pollutants results in increased abundance of Carbon] which affects keratinocyte differentiation] which results in decreased expression of COL7A1 mRNA, in Embryonic Stem Cells (PMID 31791492)
- [[Air Pollutants results in increased abundance of Carbon] which affects keratinocyte differentiation] which results in decreased expression of CXCL1 mRNA, in Embryonic Stem Cells (PMID 31791492)
- [[Air Pollutants results in increased abundance of Carbon] which affects keratinocyte differentiation] which results in decreased expression of CXCL2 mRNA, in Embryonic Stem Cells (PMID 31791492)
- [[Air Pollutants results in increased abundance of Carbon] which affects keratinocyte differentiation] which results in decreased expression of CXCL3 mRNA, in Embryonic Stem Cells (PMID 31791492)
- [[Air Pollutants results in increased abundance of Carbon] which affects keratinocyte differentiation] which results in decreased expression of CXCL8 mRNA, in Embryonic Stem Cells (PMID 31791492)
- [[Air Pollutants results in increased abundance of Carbon] which affects keratinocyte differentiation] which results in decreased expression of IL1B mRNA, in Embryonic Stem Cells (PMID 31791492)
- [[Air Pollutants results in increased abundance of Carbon] which affects keratinocyte differentiation] which results in decreased expression of IL6 mRNA, in Embryonic Stem Cells (PMID 31791492)
- [[Air Pollutants results in increased abundance of Carbon] which affects keratinocyte differentiation] which results in decreased expression of KRT14 mRNA, in Embryonic Stem Cells (PMID 31791492)
- [[Air Pollutants results in increased abundance of Carbon] which affects keratinocyte differentiation] which results in decreased expression of KRT14 protein, in Embryonic Stem Cells (PMID 31791492)
- [[Air Pollutants results in increased abundance of Carbon] which affects keratinocyte differentiation] which results in decreased expression of KRT16 mRNA, in Embryonic Stem Cells (PMID 31791492)
- [[Air Pollutants results in increased abundance of Carbon] which affects keratinocyte differentiation] which results in decreased expression of KRT5 mRNA, in Embryonic Stem Cells (PMID 31791492)
- [[Air Pollutants results in increased abundance of Carbon] which affects keratinocyte differentiation] which results in decreased expression of S100A7 mRNA, in Embryonic Stem Cells (PMID 31791492)
- [[Air Pollutants results in increased abundance of Carbon] which affects keratinocyte differentiation] which results in decreased expression of S100A9 mRNA, in Embryonic Stem Cells (PMID 31791492)
- [[Air Pollutants results in increased abundance of Carbon] which affects keratinocyte differentiation] which results in increased expression of KRT18 mRNA, in Embryonic Stem Cells (PMID 31791492)
- [[Air Pollutants results in increased abundance of Carbon] which affects keratinocyte differentiation] which results in increased expression of KRT8 mRNA, in Embryonic Stem Cells (PMID 31791492)
- [[Air Pollutants results in increased abundance of Carbon] which affects keratinocyte differentiation] which results in increased expression of TP63 mRNA, in Embryonic Stem Cells (PMID 31791492)
- [[Air Pollutants results in increased abundance of Carbon] which affects keratinocyte differentiation] which results in increased expression of TP63 protein, in Embryonic Stem Cells (PMID 31791492)
- [[[Vehicle Emissions results in increased abundance of Air Pollutants] which results in increased abundance of Carbon] which results in increased membrane lipid catabolic process] which results in increased abundance of 8-epi-prostaglandin F2alpha, in Urine (PMID 34417545)
- Carbon results in decreased memory, in Brain (PMID 27128166)
- [Nickel co-treated with Carbon] results in increased peptidyl-methionine oxidation, in Pulmonary Alveoli, Epithelial Cells, Cell Line, Tumor (PMID 25979628)
- [Nickel co-treated with Carbon] results in increased positive regulation of autophagy, in Pulmonary Alveoli, Epithelial Cells, Cell Line, Tumor (PMID 25979628)
- [Nickel co-treated with Carbon] results in increased positive regulation of ERK1 and ERK2 cascade, in Pulmonary Alveoli, Epithelial Cells, Cell Line, Tumor (PMID 25979628)
- [[Vehicle Emissions results in increased abundance of Air Pollutants] which results in increased abundance of Carbon] which results in increased positive regulation of interleukin-1 beta production, in Blood (PMID 26276052)
- [[Vehicle Emissions results in increased abundance of Air Pollutants] which results in increased abundance of Carbon] which affects regulation of blood pressure, in Cardiovascular System (PMID 26276052)
- [[Air Pollutants, Occupational results in increased abundance of Vehicle Emissions] which results in increased abundance of Carbon] which affects regulation of gene expression, in Blood (PMID 27809917)
- [[Vehicle Emissions results in increased abundance of Air Pollutants] which results in increased abundance of Carbon] which affects regulation of heart contraction, in Heart (PMID 26276052)
- Carbon affects regulation of miRNA-mediated gene silencing, in Blood (PMID 26068961)
- Carbon results in increased wound healing, spreading of cells, in Lung, Cell Line, Tumor (PMID 26880698)
